iECED1_1282: Nucleotide Salvage Pathway
Organism: Escherichia coli ED1a
140 reactions and 77 genes.

- 2',3'-Cyclic GMP + H2O → Guanosine 3 phosphate + H+ in the periplasm. 2',3'-cyclic-nucleotide phosphodiesterase (GMP) (periplasm) (EC 3.1.4.16), encoded by cpdB [ECED1_5072].
- Guanosine 3 phosphate + H2O → Guanosine + Phosphate in the periplasm. 3'-nucleotidase (GMP) (periplasm) (EC 3.1.3.6), encoded by cpdB [ECED1_5072].
- 2',3'-Cyclic UMP + H2O → 3 UMP + H+ in the periplasm. 2',3'-cyclic-nucleotide phosphodiesterase (UMP) (periplasm) (EC 3.1.4.16), encoded by cpdB [ECED1_5072].
- 3 UMP + H2O → Phosphate + Uridine in the periplasm. 3'-nucleotidase (UMP) (periplasm) (EC 3.1.3.6), encoded by cpdB [ECED1_5072].
- 2',3'-Cyclic CMP + H2O → 3 CMP + H+ in the periplasm. 2',3'-cyclic-nucleotide phosphodiesterase (CMP) (periplasm) (EC 3.1.4.16), encoded by cpdB [ECED1_5072].
- 3 CMP + H2O → Cytidine + Phosphate in the periplasm. 3'-nucleotidase (CMP) (periplasm) (EC 3.1.3.6), encoded by cpdB [ECED1_5072].
- 2',3'-Cyclic AMP + H2O → 3 AMP + H+ in the periplasm. 2',3'-cyclic-nucleotide phosphodiesterase (AMP) (periplasm) (EC 3.1.4.16), encoded by cpdB [ECED1_5072].
- 3 AMP + H2O → Adenosine + Phosphate in the periplasm. 3'-nucleotidase (AMP) (periplasm) (EC 3.1.3.6), encoded by cpdB [ECED1_5072].
- AMP + ATP ⇌ 2 ADP in the cytosol. Adenylate kinase (EC 2.7.4.3), encoded by adk [ECED1_0497].
- AMP + GTP ⇌ ADP + GDP in the cytosol. Adentylate kinase (GTP) (EC 2.7.4.10, 2.7.4.4), encoded by adk [ECED1_0497].
- ATP → CAMP + Diphosphate in the cytosol. Adenylate cyclase (EC 4.6.1.1), encoded by cyaA [ECED1_4491].
- CAMP + H2O → AMP + H+ in the cytosol. 3',5'-cyclic-nucleotide phosphodiesterase (EC 3.1.4.53, 3.1.4.17), encoded by dos [ECED1_1635].
- ADPribose + H2O → AMP + 2 H+ + Alpha-D-Ribose 5-phosphate in the cytosol. ADPribose diphosphatase (EC 3.6.1.13), encoded by nudE [ECED1_4056] or nudF [ECED1_3700].
- AMP + H2O → Adenine + Alpha-D-Ribose 5-phosphate in the cytosol. AMP nucleosidase (EC 3.2.2.4), encoded by amn [ECED1_2288].
- Adenine + H2O + H+ → Hypoxanthine + Ammonium in the cytosol. Adenine deaminase (EC 3.5.4.2), encoded by ade [ECED1_4360].
- H2O + Hypoxanthine + NAD+ → H+ + NADH + Xanthine in the cytosol. Hypoxanthine dehydrogenase (EC 1.17.1.4), encoded by xdhA [ECED1_3326] and xdhB [ECED1_3327] and xdhC [ECED1_3328].
- Phosphate + Xanthosine ⇌ Alpha-D-Ribose 1-phosphate + Xanthine in the cytosol. Purine-nucleoside phosphorylase (Xanthosine) (EC 2.4.2.1, 2.4.2.-), encoded by xapA [ECED1_2850].
- Adenosine + Phosphate ⇌ Adenine + Alpha-D-Ribose 1-phosphate in the cytosol. Purine-nucleoside phosphorylase (Adenosine) (EC 2.4.2.1), encoded by deoD [ECED1_5255].
- Adenine + 5-Phospho-alpha-D-ribose 1-diphosphate → AMP + Diphosphate in the cytosol. Adenine phosphoribosyltransferase (EC 2.4.2.8, 2.4.2.7), encoded by apt [ECED1_0492].
- Deoxyadenosine + Phosphate ⇌ 2-Deoxy-D-ribose 1-phosphate + Adenine in the cytosol. Purine-nucleoside phosphorylase (Deoxyadenosine) (EC 2.4.2.1), encoded by deoD [ECED1_5255].
- Deoxyuridine + Phosphate ⇌ 2-Deoxy-D-ribose 1-phosphate + Uracil in the cytosol. Deoxyuridine phosphorylase (EC 2.4.2.3, 2.4.2.1, 2.4.2.4, 2.4.2.2), encoded by deoA [ECED1_5253] or deoD [ECED1_5255].
- Deoxyguanosine + Phosphate ⇌ 2-Deoxy-D-ribose 1-phosphate + Guanine in the cytosol. Purine-nucleoside phosphorylase (Deoxyguanosine) (EC 2.4.2.1, 2.4.2.4), encoded by xapA [ECED1_2850] or deoD [ECED1_5255].
- Deoxyinosine + Phosphate ⇌ 2-Deoxy-D-ribose 1-phosphate + Hypoxanthine in the cytosol. Purine-nucleoside phosphorylase (Deoxyinosine) (EC 2.4.2.1, 2.4.2.4), encoded by xapA [ECED1_2850] or deoD [ECED1_5255].
- Phosphate + Thymidine ⇌ 2-Deoxy-D-ribose 1-phosphate + Thymine in the cytosol. Thymidine phosphorylase (EC 2.4.2.4, 2.4.2.2), encoded by deoA [ECED1_5253].
- Hypoxanthine + 5-Phospho-alpha-D-ribose 1-diphosphate → IMP + Diphosphate in the cytosol. Hypoxanthine phosphoribosyltransferase (Hypoxanthine) (EC 2.4.2.8), encoded by gpt [ECED1_0272] or hpt [ECED1_0129].
- H2O + IMP → Inosine + Phosphate in the cytosol. 5'-nucleotidase (IMP) (EC 3.1.3.5, 3.1.3.99), encoded by surE [ECED1_3200].
- H2O + Inosine → Hypoxanthine + D-Ribose in the cytosol. Inosine hydrolase (EC 3.2.2.8, 3.2.2.2, 3.2.2.1), encoded by rihC [ECED1_0027].
- Inosine + Phosphate ⇌ Hypoxanthine + Alpha-D-Ribose 1-phosphate in the cytosol. Purine-nucleoside phosphorylase (Inosine) (EC 2.4.2.15, 2.4.2.1), encoded by xapA [ECED1_2850] or deoD [ECED1_5255].
- Guanosine + Phosphate ⇌ Guanine + Alpha-D-Ribose 1-phosphate in the cytosol. Purine-nucleoside phosphorylase (Guanosine) (EC 2.4.2.15, 2.4.2.1), encoded by xapA [ECED1_2850] or deoD [ECED1_5255].
- Guanine + H2O + H+ → Ammonium + Xanthine in the cytosol. Guanine deaminase (EC 3.5.4.3), encoded by guaD [ECED1_3343].
- H2O + NAD+ + Xanthine → H+ + NADH + Urate in the cytosol. Xanthine dehydrogenase (EC 1.17.1.4), encoded by xdhA [ECED1_3326] and xdhB [ECED1_3327] and xdhC [ECED1_3328].
- 5-Phospho-alpha-D-ribose 1-diphosphate + Xanthine → Diphosphate + Xanthosine 5'-phosphate in the cytosol. Xanthine phosphoribosyltransferase (EC 2.4.2.8, 2.4.2.22), encoded by gpt [ECED1_0272].
- H2O + Xanthosine 5'-phosphate → Phosphate + Xanthosine in the cytosol. 5'-nucleotidase (XMP) (EC 3.1.3.5), encoded by surE [ECED1_3200].
- H2O + Xanthosine → D-Ribose + Xanthine in the cytosol. Xanthosine hydrolase (EC 3.2.2.1), encoded by rihC [ECED1_0027].
- Guanine + 5-Phospho-alpha-D-ribose 1-diphosphate → GMP + Diphosphate in the cytosol. Guanine phosphoribosyltransferase (EC 2.4.2.8, 2.4.2.7, 2.4.2.22), encoded by gpt [ECED1_0272] or hpt [ECED1_0129].
- ATP + GMP ⇌ ADP + GDP in the cytosol. Guanylate kinase (GMP:ATP) (EC 2.7.4.8), encoded by gmk [ECED1_4332].
- GMP + H2O → Guanosine + Phosphate in the cytosol. 5'-nucleotidase (GMP) (EC 3.1.3.5), encoded by surE [ECED1_3200].
- ATP + Guanosine → ADP + GMP + H+ in the cytosol. Guanosine kinase (EC 2.7.1.73), encoded by gsk [ECED1_0500].
- Phosphate + Uridine ⇌ Alpha-D-Ribose 1-phosphate + Uracil in the cytosol. Pyrimidine-nucleoside phosphorylase (uracil) (EC 2.4.2.3, 2.4.2.2), encoded by udp [ECED1_4528].
- 5,6-dihydrouracil + NAD+ ⇌ H+ + NADH + Uracil in the cytosol. Dihydrouracil dehydrogenase (NAD) (EC 1.3.1.1), encoded by yeiA [ECED1_2594] and yeiT [ECED1_2593].
- H+ + NADH + O2 + Uracil → NAD+ + Ureidoacrylate peracid in the cytosol. Pyrimidine oxygenase, encoded by rutA [ECED1_1168] and rutF [ECED1_1163].
- H2O + Ureidoacrylate peracid → Carbamate + H+ + Peroxyaminoacrylate in the cytosol. Peroxyureidoacrylate hydrolase (EC 3.5.1.110), encoded by rutB [ECED1_1167].
- Carbamate + 2 H+ → CO2 + Ammonium in the cytosol. Carbamate deaminase (EC 4.2.1.104, 3.5.1.110), spontaneous (no gene).
- NADH + Peroxyaminoacrylate → 3-Aminoacrylate + H2O + NAD+ in the cytosol. Peroxyaminoacrylate reductase, encoded by rutC [ECED1_1166].
- 3-Aminoacrylate + H2O + H+ → Malonate semialdehyde + Ammonium in the cytosol. 3-aminoacrylate hydrolase (EC 3.5.1.-), encoded by rutD [ECED1_1165].
- H+ + Malonate semialdehyde + NADPH → 3-Hydroxypropanoate + NADP+ in the cytosol. Malonic semialdehyde reductase (EC 1.1.1.298, 1.1.1.-), encoded by rutE [ECED1_1164] or ydfG [ECED1_1667].
- 5-Phospho-alpha-D-ribose 1-diphosphate + Uracil → Diphosphate + UMP in the cytosol. Uracil phosphoribosyltransferase (EC 2.4.2.9), encoded by upp [ECED1_2921].
- H2O + UMP → Phosphate + Uridine in the cytosol. 5'-nucleotidase (UMP) (EC 3.1.3.5), encoded by surE [ECED1_3200] or yjjG [ECED1_5244].
- GTP + Uridine → GDP + H+ + UMP in the cytosol. Uridine kinase (GTP:Uridine) (EC 2.7.1.48), encoded by udk [ECED1_2412].
- ATP + UMP ⇌ ADP + UDP in the cytosol. UMP kinase (EC 2.7.4.4, 2.7.4.22, 2.7.4.14), encoded by cmk [ECED1_0937] or pyrH [ECED1_0177].
- ATP + Inosine → ADP + H+ + IMP in the cytosol. Insosine kinase (EC 2.7.1.73), encoded by gsk [ECED1_0500].
- 2 ATP + H+ → P1,P4-Bis(5'-adenosyl) tetraphosphate + Diphosphate in the cytosol. Ap4A synthetase (EC 2.7.7), encoded by lysS [ECED1_3349].
- P1,P4-Bis(5'-adenosyl) tetraphosphate + H2O → 2 ADP + 2 H+ in the cytosol. Ap4A hydrolase (EC 3.6.1.41), encoded by apaH [ECED1_0050].
- P1,P5-Bis(5'-adenosyl) pentaphosphate + H2O → ADP + ATP + 2 H+ in the cytosol. Ap5A hydrolase (EC 3.6.1.61), encoded by apaH [ECED1_0050].
- ATP + H2O + H+ → ITP + Ammonium in the cytosol. ATP amine hydrolysis (spontaneous) (EC 3.5.4.17, 3.5.4.18), spontaneous (no gene).
- AMP + ITP ⇌ ADP + IDP in the cytosol. Adentylate kinase (ITP), encoded by adk [ECED1_0497].
- H2O + ITP → H+ + IDP + Phosphate in the cytosol. Nucleoside-triphosphatase (ITP) (EC 3.6.1.5), encoded by rsgA [ECED1_4948] or yjjX [ECED1_5267].
- H2O + ITP → H+ + IMP + Diphosphate in the cytosol. Nucleoside triphosphate pyrophosphorylase (itp) (EC 3.6.1.8, 3.6.1.-, 3.6.1.9), encoded by yggV [ECED1_3417].
- CMP + H2O → Cytosine + Alpha-D-Ribose 5-phosphate in the cytosol. CMP nucleosidase (EC 3.2.2.10), no gene assigned.
- Cytosine + H2O + H+ → Ammonium + Uracil in the cytosol. Cytosine deaminase (EC 3.5.4.1), encoded by codA [ECED1_0369].
- ATP + CMP ⇌ ADP + CDP in the cytosol. Cytidylate kinase (CMP) (EC 2.7.4.25, 2.7.4.14), encoded by cmk [ECED1_0937].
- ATP + CDP ⇌ ADP + CTP in the cytosol. Nucleoside-diphosphate kinase (ATP:CDP) (EC 2.7.4.6), encoded by ndk [ECED1_2949] or adk [ECED1_0497].
- CTP + H2O → CDP + H+ + Phosphate in the cytosol. Nucleoside-triphosphatase (CTP) (EC 3.6.1.5, 3.6.1.15), encoded by rsgA [ECED1_4948].
- CDP + Reduced thioredoxin → DCDP + H2O + Oxidized thioredoxin in the cytosol. Ribonucleoside-diphosphate reductase (CDP) (EC 1.17.4.1), encoded by ((nrdA [ECED1_2700] and nrdB [ECED1_2701]) and trxA [ECED1_4466]) or ((nrdA [ECED1_2700] and nrdB [ECED1_2701]) and trxC [ECED1_3014]).
- ATP + DCMP ⇌ ADP + DCDP in the cytosol. Cytidylate kinase (dCMP) (EC 2.7.4.13, 2.7.4.14, 2.7.4.25), encoded by cmk [ECED1_0937].
- ATP + DCDP ⇌ ADP + DCTP in the cytosol. Nucleoside-diphosphate kinase (ATP:dCDP) (EC 2.7.4.6), encoded by adk [ECED1_0497] or ndk [ECED1_2949].
- DCTP + H2O + H+ → DUTP + Ammonium in the cytosol. DCTP deaminase (EC 3.5.4.13), encoded by dcd [ECED1_2411].
- DUTP + H2O → DUMP + H+ + Diphosphate in the cytosol. DUTP diphosphatase (EC 3.6.1.-, 3.6.1.23, 3.6.1.9), encoded by dut [ECED1_4324] or yfaO [ECED1_2717].
- DUMP + H2O → Deoxyuridine + Phosphate in the cytosol. 5'-nucleotidase (dUMP) (EC 3.1.3.5, 3.1.3.89), encoded by yfbR [ECED1_2755] or surE [ECED1_3200] or yjjG [ECED1_5244].
- ATP + Deoxyuridine → ADP + DUMP + H+ in the cytosol. Deoxyuridine kinase (ATP:Deoxyuridine) (EC 2.7.1.145, 2.7.1.21), encoded by tdk [ECED1_1389].
- DUMP + 5,10-Methylenetetrahydrofolate → 7,8-Dihydrofolate + DTMP in the cytosol. Thymidylate synthase (EC 2.1.1.45), encoded by thyA [ECED1_3283].
- ATP + DTMP ⇌ ADP + DTDP in the cytosol. DTMP kinase (EC 2.7.4.13, 2.7.4.12, 2.7.4.9), encoded by tmk [ECED1_1241].
- ATP + DTDP ⇌ ADP + DTTP in the cytosol. Nucleoside-diphosphate kinase (ATP:dTDP) (EC 2.7.4.6), encoded by adk [ECED1_0497] or ndk [ECED1_2949].
- DTTP + H2O → DTMP + H+ + Diphosphate in the cytosol. Nucleoside triphosphate pyrophosphorylase (dttp) (EC 3.6.1.19, 3.6.1.9), encoded by mazG [ECED1_3234] or yfaO [ECED1_2717].
- DTMP + H2O → Phosphate + Thymidine in the cytosol. 5'-nucleotidase (dTMP) (EC 3.1.3.35, 3.1.3.89, 3.1.3.5), encoded by yfbR [ECED1_2755] or surE [ECED1_3200] or yjjG [ECED1_5244].
- ATP + Thymidine → ADP + DTMP + H+ in the cytosol. Thymidine kinase (ATP:thymidine) (EC 2.7.1.145, 2.7.1.21), encoded by tdk [ECED1_1389].
- ATP + DUMP ⇌ ADP + DUDP in the cytosol. Uridylate kinase (dUMP) (EC 2.7.4.13, 2.7.4.4, 2.7.4.9), encoded by pyrH [ECED1_0177].
- ATP + DUDP ⇌ ADP + DUTP in the cytosol. Nucleoside-diphosphate kinase (ATP:dUDP) (EC 2.7.4.6), encoded by ndk [ECED1_2949] or adk [ECED1_0497].
- DCTP + H2O → DCMP + H+ + Diphosphate in the cytosol. Nucleoside triphosphate pyrophosphorylase (dctp) (EC 3.6.1.9, 3.6.1.12, 3.6.1.65), encoded by mazG [ECED1_3234] or yfaO [ECED1_2717] or nudG [ECED1_1961].
- DCMP + H2O → Deoxycytidine + Phosphate in the cytosol. 5'-nucleotidase (dCMP) (EC 3.1.3.5, 3.1.3.89), encoded by surE [ECED1_3200] or yfbR [ECED1_2755].
- Deoxycytidine + H2O + H+ → Deoxyuridine + Ammonium in the cytosol. Deoxycytidine deaminase (EC 3.5.4.5), encoded by cdd [ECED1_2590].
- CDP + Glutaredoxin (reduced) → DCDP + Glutaredoxin (oxidized) + H2O in the cytosol. Ribonucleoside-diphosphate reductase (CDP) (glutaredoxin), encoded by (grxA [ECED1_0813] and (nrdE [ECED1_3130] and nrdF [ECED1_3131])) or (grxC [ECED1_4296] and (nrdE [ECED1_3130] and nrdF [ECED1_3131])) or (ydhD [ECED1_1853] and (nrdE [ECED1_3130] and nrdF [ECED1_3131])) or (grxB [ECED1_1208] and (nrdE [ECED1_3130] and nrdF [ECED1_3131])).
- CTP + H2O → CMP + H+ + Diphosphate in the cytosol. Nucleoside triphosphate pyrophosphorylase (ctp) (EC 3.6.1.8, 3.6.1.9, 3.6.1.65), encoded by nudG [ECED1_1961] or mazG [ECED1_3234].
- CTP + 2 Flavodoxin reduced + 2 H+ → DCTP + 2 Flavodoxin semi oxidized + H2O in the cytosol. Ribonucleoside-triphosphate reductase (CTP) (flavodoxin), encoded by (fldA [ECED1_0666] and fpr [ECED1_4626] and nrdD [ECED1_5093] and nrdG [ECED1_5092]) or (fldB [ECED1_3354] and fpr [ECED1_4626] and nrdD [ECED1_5093] and nrdG [ECED1_5092]) or (fldA [ECED1_0666] and nrdD [ECED1_5093]) or (fldB [ECED1_3354] and nrdD [ECED1_5093]).
- P1,P4-Bis(5'-guanosyl) tetraphosphate + H2O → 2 GDP + 2 H+ in the cytosol. Gp4G hydrolase, encoded by apaH [ECED1_0050].
- GTP + H2O + H+ → Ammonium + XTP in the cytosol. GTP amine hydrolysis (spontaneous), spontaneous (no gene).
- H2O + XTP → H+ + Phosphate + XDP in the cytosol. Nucleoside-triphosphatase (XTP) (EC 3.6.1), encoded by yjjX [ECED1_5267].
- H2O + XTP → H+ + Diphosphate + Xanthosine 5'-phosphate in the cytosol. Nucleoside triphosphate pyrophosphorylase (xtp) (EC 3.6.1.66, 3.6.1.-), encoded by yggV [ECED1_3417].
- GTP → 3',5'-Cyclic GMP + Diphosphate in the cytosol. Guanylate cyclase (EC 4.6.1.2, 4.6.1.1), no gene assigned.
- 3',5'-Cyclic GMP + H2O → GMP + H+ in the cytosol. 3',5'-cyclic-nucleotide phosphodiesterase (EC 3.1.4.35, 3.1.4.17), encoded by dos [ECED1_1635].
- ATP + GDP ⇌ ADP + GTP in the cytosol. Nucleoside-diphosphate kinase (ATP:GDP) (EC 2.7.4.6), encoded by adk [ECED1_0497] or ndk [ECED1_2949].
- ATP + UDP ⇌ ADP + UTP in the cytosol. Nucleoside-diphosphate kinase (ATP:UDP) (EC 2.7.4.6), encoded by adk [ECED1_0497] or ndk [ECED1_2949].
- H2O + UTP → H+ + Diphosphate + UMP in the cytosol. Nucleoside triphosphate pyrophosphorylase (utp) (EC 3.6.1.8, 3.6.1.9), encoded by mazG [ECED1_3234].
- 2 Flavodoxin reduced + 2 H+ + UTP → DUTP + 2 Flavodoxin semi oxidized + H2O in the cytosol. Ribonucleoside-triphosphate reductase (UTP) (flavodoxin), encoded by (fldA [ECED1_0666] and fpr [ECED1_4626] and nrdD [ECED1_5093] and nrdG [ECED1_5092]) or (fldB [ECED1_3354] and fpr [ECED1_4626] and nrdD [ECED1_5093] and nrdG [ECED1_5092]) or (fldA [ECED1_0666] and nrdD [ECED1_5093]) or (fldB [ECED1_3354] and nrdD [ECED1_5093]).
- ATP + H+ + Nicotinate D-ribonucleotide ⇌ Deamino-NAD+ + Diphosphate in the cytosol. Nicotinate-nucleotide adenylyltransferase (EC 2.7.7.18, 2.7.7.1), encoded by nadD [ECED1_0636].
- H2O + Xanthosine 5'-phosphate → Phosphate + Xanthosine in the periplasm. 5'-nucleotidase (XMP) (EC 3.1.3.5), encoded by ushA [ECED1_0504] or aphA [ECED1_4780].
- H2O + IMP → Inosine + Phosphate in the periplasm. 5'-nucleotidase (IMP) (EC 3.1.3.5, 3.1.3.99), encoded by ushA [ECED1_0504] or aphA [ECED1_4780].
- H2O + UMP → Phosphate + Uridine in the periplasm. 5'-nucleotidase (UMP) (EC 3.1.3.5), encoded by ushA [ECED1_0504] or aphA [ECED1_4780].
- DCMP + H2O → Deoxycytidine + Phosphate in the periplasm. 5'-nucleotidase (dCMP) (EC 3.1.3.5, 3.1.3.89), encoded by ushA [ECED1_0504] or aphA [ECED1_4780].
- DIMP C10H12N4O7P + H2O → Deoxyinosine + Phosphate in the periplasm. 5'-nucleotidase (dIMP) (periplasm), encoded by ushA [ECED1_0504] or aphA [ECED1_4780].
- DUMP + H2O → Deoxyuridine + Phosphate in the periplasm. 5'-nucleotidase (dUMP) (EC 3.1.3.5, 3.1.3.89), encoded by ushA [ECED1_0504] or aphA [ECED1_4780].
- CMP + H2O → Cytidine + Phosphate in the cytosol. 5'-nucleotidase (CMP) (EC 3.1.3.5, 3.1.3.91), encoded by surE [ECED1_3200].
- Cytidine + H2O + H+ → Ammonium + Uridine in the cytosol. Cytidine deaminase (EC 3.5.4.5), encoded by cdd [ECED1_2590].
- Cytidine + GTP → CMP + GDP + H+ in the cytosol. Cytidine kinase (GTP) (EC 2.7.1.48, 2.7.1.213), encoded by udk [ECED1_2412].
- CMP + H2O → Cytidine + Phosphate in the periplasm. 5'-nucleotidase (CMP) (EC 3.1.3.5, 3.1.3.91), encoded by ushA [ECED1_0504] or aphA [ECED1_4780].
- DTMP + H2O → Phosphate + Thymidine in the periplasm. 5'-nucleotidase (dTMP) (EC 3.1.3.35, 3.1.3.89, 3.1.3.5), encoded by ushA [ECED1_0504] or aphA [ECED1_4780].
- DAMP + H2O → Deoxyadenosine + Phosphate in the periplasm. 5'-nucleotidase (dAMP) (EC 3.1.3.5, 3.1.3.89), encoded by ushA [ECED1_0504] or aphA [ECED1_4780].
- AMP + H2O → Adenosine + Phosphate in the cytosol. 5'-nucleotidase (AMP) (EC 3.1.3.5), encoded by surE [ECED1_3200].
- Adenosine + H2O + H+ → Inosine + Ammonium in the cytosol. Adenosine deaminase (EC 3.5.4.4), encoded by add [ECED1_1823].
- Adenosine + ATP → ADP + AMP + H+ in the cytosol. Adenosine kinase (EC 2.7.1.74, 2.7.1.20), encoded by adk [ECED1_0497].
- AMP + H2O → Adenosine + Phosphate in the periplasm. 5'-nucleotidase (AMP) (EC 3.1.3.5), encoded by ushA [ECED1_0504] or aphA [ECED1_4780].
- DGMP + H2O → Deoxyguanosine + Phosphate in the periplasm. 5'-nucleotidase (dGMP) (EC 3.1.3.5, 3.1.3.89), encoded by ushA [ECED1_0504] or aphA [ECED1_4780].
- GMP + H2O → Guanosine + Phosphate in the periplasm. 5'-nucleotidase (GMP) (EC 3.1.3.5), encoded by ushA [ECED1_0504] or aphA [ECED1_4780].
- GTP + H2O → GDP + H+ + Phosphate in the cytosol. Nucleoside-triphosphatase (GTP) (EC 3.6.1.5, 3.6.5.5, 3.6.1.15, 3.6.5.3, 3.6.5.1, 3.6.5.2, 3.6.5.6, 3.6.5.4), encoded by rsgA [ECED1_4948].
- GTP + H2O → GDP + H+ + Phosphate in the periplasm. Nucleoside-triphosphatase (GTP) (periplasm) (EC 3.6.1.5, 3.6.5.5, 3.6.1.15, 3.6.5.3, 3.6.5.1, 3.6.5.2, 3.6.5.6, 3.6.5.4), encoded by appA [ECED1_1064].
- GTP + H2O → GMP + H+ + Diphosphate in the cytosol. Nucleoside triphosphate pyrophosphorylase (gtp) (EC 3.6.1.8, 3.6.1.-, 3.6.1.9), encoded by mutT [ECED1_0100] or mazG [ECED1_3234].
- ATP + H2O → AMP + H+ + Diphosphate in the cytosol. Nucleoside triphosphate pyrophosphorylase (atp) (EC 3.6.1.8, 3.6.1.9), encoded by mazG [ECED1_3234].
- GTP + H2O → Guanosine + Inorganic triphosphate in the cytosol. Nucleoside triphosphate tripolyhydrolase, encoded by dgt [ECED1_0167].
- ADP + Reduced thioredoxin → DADP + H2O + Oxidized thioredoxin in the cytosol. Ribonucleoside-diphosphate reductase (ADP) (EC 1.17.4.1), encoded by ((nrdA [ECED1_2700] and nrdB [ECED1_2701]) and trxC [ECED1_3014]) or ((nrdA [ECED1_2700] and nrdB [ECED1_2701]) and trxA [ECED1_4466]).
- ATP + DAMP ⇌ ADP + DADP in the cytosol. Deoxyadenylate kinase (EC 2.7.4.11, 2.7.4.13, 2.7.4.3), encoded by adk [ECED1_0497].
- ATP + DADP ⇌ ADP + DATP in the cytosol. Nucleoside-diphosphate kinase (ATP:dADP) (EC 2.7.4.6), encoded by adk [ECED1_0497] or ndk [ECED1_2949].
- DATP + H2O + H+ → DITP(4-) + Ammonium in the cytosol. DATP amine hydrolysis (spontaneous), spontaneous (no gene).
- DITP(4-) + H2O → DIDP; 2'-deoxyinosine-5'-diphosphate(3-) + H+ + Phosphate in the cytosol. Nucleoside-triphosphatase (dITP), encoded by yjjX [ECED1_5267].
- DITP(4-) + H2O → DIMP C10H12N4O7P + H+ + Diphosphate in the cytosol. Nucleoside triphosphate pyrophosphorylase (ditp) (EC 3.6.1.66, 3.6.1.-), encoded by yggV [ECED1_3417].
- DIMP C10H12N4O7P + H2O → Deoxyinosine + Phosphate in the cytosol. 5'-nucleotidase (dIMP), encoded by yfbR [ECED1_2755] or surE [ECED1_3200].
- DATP + H2O → DAMP + H+ + Diphosphate in the cytosol. Nucleoside triphosphate pyrophosphorylase (datp) (EC 3.6.1.19, 3.6.1.9), encoded by mazG [ECED1_3234] or nudB [ECED1_2070].
- DAMP + H2O → Deoxyadenosine + Phosphate in the cytosol. 5'-nucleotidase (dAMP) (EC 3.1.3.5, 3.1.3.89), encoded by yfbR [ECED1_2755] or surE [ECED1_3200].
- Deoxyadenosine + H2O + H+ → Deoxyinosine + Ammonium in the cytosol. Deoxyadenosine deaminase (EC 3.5.4.4), encoded by add [ECED1_1823].
- ADP + Glutaredoxin (reduced) → DADP + Glutaredoxin (oxidized) + H2O in the cytosol. Ribonucleoside-diphosphate reductase (ADP) (glutaredoxin), encoded by (grxB [ECED1_1208] and (nrdE [ECED1_3130] and nrdF [ECED1_3131])) or (grxC [ECED1_4296] and (nrdE [ECED1_3130] and nrdF [ECED1_3131])) or (ydhD [ECED1_1853] and (nrdE [ECED1_3130] and nrdF [ECED1_3131])) or (grxA [ECED1_0813] and (nrdE [ECED1_3130] and nrdF [ECED1_3131])).
- GDP + Reduced thioredoxin → DGDP + H2O + Oxidized thioredoxin in the cytosol. Ribonucleoside-diphosphate reductase (GDP) (EC 1.17.4.1), encoded by ((nrdA [ECED1_2700] and nrdB [ECED1_2701]) and trxA [ECED1_4466]) or ((nrdA [ECED1_2700] and nrdB [ECED1_2701]) and trxC [ECED1_3014]).
- ATP + DGMP ⇌ ADP + DGDP in the cytosol. Deoxyguanylate kinase (dGMP:ATP) (EC 2.7.4.13, 2.7.4.12, 2.7.4.8), encoded by gmk [ECED1_4332].
- ATP + DGDP ⇌ ADP + DGTP in the cytosol. Nucleoside-diphosphate kinase (ATP:dGDP) (EC 2.7.4.6), encoded by adk [ECED1_0497] or ndk [ECED1_2949].
- DGTP + H2O → DGMP + H+ + Diphosphate in the cytosol. Nucleoside triphosphate pyrophosphorylase (dgtp) (EC 3.6.1.-, 3.6.1.19, 3.6.1.9), encoded by mutT [ECED1_0100] or mazG [ECED1_3234].
- DGMP + H2O → Deoxyguanosine + Phosphate in the cytosol. 5'-nucleotidase (dGMP) (EC 3.1.3.5, 3.1.3.89), encoded by yfbR [ECED1_2755] or surE [ECED1_3200].
- DGTP + H2O → Deoxyguanosine + Inorganic triphosphate in the cytosol. Nucleoside triphosphate tripolyhydrolase (EC 3.1.5.1), encoded by dgt [ECED1_0167].
- GDP + Glutaredoxin (reduced) → DGDP + Glutaredoxin (oxidized) + H2O in the cytosol. Ribonucleoside-diphosphate reductase (GDP) (glutaredoxin), encoded by (grxA [ECED1_0813] and (nrdE [ECED1_3130] and nrdF [ECED1_3131])) or (grxC [ECED1_4296] and (nrdE [ECED1_3130] and nrdF [ECED1_3131])) or (grxB [ECED1_1208] and (nrdE [ECED1_3130] and nrdF [ECED1_3131])) or (ydhD [ECED1_1853] and (nrdE [ECED1_3130] and nrdF [ECED1_3131])).
- Reduced thioredoxin + UDP → DUDP + H2O + Oxidized thioredoxin in the cytosol. Ribonucleoside-diphosphate reductase (UDP) (EC 1.17.4.1), encoded by ((nrdA [ECED1_2700] and nrdB [ECED1_2701]) and trxA [ECED1_4466]) or ((nrdA [ECED1_2700] and nrdB [ECED1_2701]) and trxC [ECED1_3014]).
- Glutaredoxin (reduced) + UDP → DUDP + Glutaredoxin (oxidized) + H2O in the cytosol. Ribonucleoside-diphosphate reductase (UDP) (glutaredoxin), encoded by (grxA [ECED1_0813] and (nrdE [ECED1_3130] and nrdF [ECED1_3131])) or (grxB [ECED1_1208] and (nrdE [ECED1_3130] and nrdF [ECED1_3131])) or (grxC [ECED1_4296] and (nrdE [ECED1_3130] and nrdF [ECED1_3131])) or (ydhD [ECED1_1853] and (nrdE [ECED1_3130] and nrdF [ECED1_3131])).
- ATP + 2 Flavodoxin reduced + 2 H+ → DATP + 2 Flavodoxin semi oxidized + H2O in the cytosol. Ribonucleoside-triphosphate reductase (ATP) (flavodoxin), encoded by (fldA [ECED1_0666] and fpr [ECED1_4626] and nrdD [ECED1_5093] and nrdG [ECED1_5092]) or (fldB [ECED1_3354] and fpr [ECED1_4626] and nrdD [ECED1_5093] and nrdG [ECED1_5092]) or (fldA [ECED1_0666] and nrdD [ECED1_5093]) or (fldB [ECED1_3354] and nrdD [ECED1_5093]).
- 2 Flavodoxin reduced + GTP + 2 H+ → DGTP + 2 Flavodoxin semi oxidized + H2O in the cytosol. Ribonucleoside-triphosphate reductase (GTP) (flavodoxin), encoded by (fldA [ECED1_0666] and fpr [ECED1_4626] and nrdD [ECED1_5093] and nrdG [ECED1_5092]) or (fldB [ECED1_3354] and fpr [ECED1_4626] and nrdD [ECED1_5093] and nrdG [ECED1_5092]) or (fldA [ECED1_0666] and nrdD [ECED1_5093]) or (fldB [ECED1_3354] and nrdD [ECED1_5093]).

Genes: cpdB, add, ade, adk, cyaA, nudE, nudF, apt, amn, apaH, lysS, rutD, codA, cdd, udk, tmk, cmk, yeiA, yeiT, tdk, deoA, deoD, dut, yfaO, dcd, gmk, gsk, guaD, gpt, hpt, xdhA, xdhB, xdhC, rihC, ndk, rutE, ydfG, nadD, yfbR, surE, yjjG, ushA, aphA, rsgA, yjjX, appA, mutT, mazG, yggV, nudG, nudB, dgt, dos, rutC, xapA, udp, rutA, rutF, nrdA, nrdB, trxC, trxA, grxB, nrdE, nrdF, grxC, ydhD, grxA, fldA, fpr, nrdD, nrdG, fldB, thyA, pyrH, upp, rutB